# intraflagellar transport protein 140
KEGG ortholog K19672
Symbol: IFT140

Diseases:
Retinitis pigmentosa (H00527)
Cranioectodermal dysplasia (H00529)
Polycystic kidney disease (H00542)
Short-rib thoracic dysplasia (H02157)

Functional classification:
KEGG Orthology (KO) > Brite Hierarchies > Protein families: signaling and cellular processes > Cilium and associated proteins
Cilium and associated proteins > Primary cilia and associated proteins > Intraflagellar transport (IFT) complex A

Genes in model organisms:
Homo sapiens (human): IFT140
Mus musculus (house mouse): Ift140
Drosophila melanogaster (fruit fly): rempA
Caenorhabditis elegans (nematode): che-11
Rattus norvegicus (rat): Ift140
Danio rerio (zebrafish): ift140

References:
Jonassen JA et al. Disruption of IFT complex A causes cystic kidneys without mitotic spindle misorientation. J Am Soc Nephrol 23:641-51 (2012) doi:10.1681/ASN.2011080829
